MNXR173471: lactase

Reaction: alpha-lactose + H2O = beta-D-galactose + beta-D-glucose
Mass and charge balanced.
Compounds:
- alpha-lactose (MNXM1104434; chebi:36219), C12H22O11, charge 0, SMILES OC[C@H]1O[C@@H](O[C@H]2[C@H](O)[C@@H](O)[C@@H](O)O[C@@H]2CO)[C@H](O)[C@@H](O)[C@H]1O
- H2O (WATER; mnx:WATER), H2O, charge 0, SMILES [H]O[H]
- beta-D-galactose (MNXM112; chebi:27667), C6H12O6, charge 0, SMILES OC[C@H]1O[C@@H](O)[C@H](O)[C@@H](O)[C@H]1O
- beta-D-glucose (MNXM1364060; chebi:15903), C6H12O6, charge 0, SMILES OC[C@H]1O[C@@H](O)[C@H](O)[C@@H](O)[C@@H]1O
EC numbers: 3.2.1.108 (lactase); 3.2.1.23 (beta-galactosidase)

The same reaction in each source database:
- ModelSEED rxn15588 (lactase; LACTASE-RXN.c; Lactase; beta-galactosidase; lactase-phlorizin hydrolase; lactose galactohydrolase): H2O + LACT = beta-D-Glucose + beta D-Galactose
- ModelSEED rxn38052 (Lactase; BETAGALACTOSID-RXN.e; beta-galactosidase; lactase-phlorizin hydrolase; lactose galactohydrolase): H2O + LACT = beta-D-Glucose + beta D-Galactose
